CST26, Cst26p (Saccharomyces cerevisiae S288c)

Lipid-related gene in the LIPID MAPS Proteome Database (LMP007214). Gene ID 852330. UniProt P38226.

Synonyms: PSI1
Alternate names: Cst26p
EC Number: 2.3.-.-
Function: Overexpression has an effect on chromosome stability. {ECO:0000269 PubMed:10454593}.
Similarity: Belongs to the 1-acyl-sn-glycerol-3-phosphate acyltransferase family. {ECO:0000305}.
Subcellular Location: Lipid droplet {ECO:0000269 PubMed:14562095}. Membrane {ECO:0000269 PubMed:14562095}; Multi-pass membrane protein {ECO:0000269 PubMed:14562095}.
Reactome pathways: Acyl chain remodeling of CL; Glycerophospholipid biosynthesis; Phospholipid metabolism; Synthesis of PA
GO function: transferase activity, transferring acyl groups (ISS)
GO process: phospholipid biosynthetic process (ISS)
GO component: integral component of membrane (IEA); lipid particle (IEA)
Domains: Phospholipid/glycerol acyltransferase